Blood–brain barrier (BBB) transport in homeostasis of brain AB
Neurovascular Dysfunction and Faulty Amyloid β-Peptide Clearance in Alzheimer Disease. Abhay P. Sagare, et al. Cold Spring Harb Perspect Med. 2012 Oct;2(10):a011452. PMC3475405, F3

The role of blood–brain barrier (BBB) transport in homeostasis of brain Aβ. Influx pathway: RAGE, the receptor for advanced glycation end products, mediates influx and reentry of circulating Aβ across the BBB. RAGE-mediated Aβ influx is accompanied by generation of reactive oxygen species (ROS) and activation of nuclear factor-κB (NF-κB)-mediated inflammatory response in endothelium, that is, increased production of cytokines including tumor necrosis factor α (TNFα), interleukin (IL) 1β and 6, and monocyte chemotactic protein-1 (MCP1), as well as increased expression of several leukocyte adhesion molecules (not shown). RAGE also mediates transport of Aβ-laden monocytes across the BBB. Efflux pathway: LRP, the low-density lipoprotein receptor-related protein-1, mediates Aβ clearance from brain via transport of free Aβ and Aβ-bound to apoE2 and apoE3, but not apoE4, across the BBB. Other Aβ transport proteins in brain interstitial fluid such as apoJ and α-2 macroglobulin (α2M) influence Aβ clearance from brain. Aβ enzymatic clearance, oligomerization, and aggregation also control Aβ levels in brain. Soluble form of LRP (sLRP) in plasma is a major binding protein of plasma Aβ. sLRP is produced by the proteolytic cleavage from LRP mediated by β-secretase (BACE). Liver and kidneys mediate systemic clearance of free Aβ and of sLRP–Aβ complexes. APP, Aβ-precurosr protein. TJ, tight junctions. (Modified from .)

Candidate Homo sapiens genes, from OCR of the figure and alias matching: IL1B, IL6, APOE
